SynGO synapse annotation of Ptprd
GO-CAM causal activity model. Organism: Rattus norvegicus.
Rationale: Fig.3: "Glypican 4 Acts through Presynaptic RPTPs to Increase Synapse Formation" Fig.4: "Glypican 4 Acts through Presynaptic RPTPs to Induce the Release of NP1 and to Cluster GluA1 AMPA Receptors". Experimental description: Cell culture: "Briefly, retinas from P5-P7 rat pups of both sexes were removed and placed in DPBS (HyClone Cat. SH30264)."

Annotated activities:
1. activity of Ptprd [PMID 29024665]
   part of: regulation of postsynaptic density assembly (occurs in glutamatergic synapse (part of retina)) [PMID 29024665]

Gene products: Ptprd